Left side:
- N-acetyl-L-leucine [N-acetyl-L-leucinate]: CHEBI:58270; formula C8H14NO3, charge -1; SMILES CC(=O)N[C@@H](CC(C)C)C(=O)[O-]
- H2O [water]: CHEBI:15377; formula H2O, charge 0; SMILES O
Right side:
- L-leucine [L-leucine zwitterion]: CHEBI:57427; formula C6H13NO2, charge 0; SMILES CC(C)C[C@H]([NH3+])C(=O)[O-]
- acetate: CHEBI:30089; formula C2H3O2, charge -1; SMILES CC(=O)[O-]
Reaction SMILES (left to right): CC(=O)N[C@@H](CC(C)C)C(=O)[O-].[H]O[H]>>CC(C)C[C@H]([NH3+])C(=O)[O-].CC(=O)[O-]
Status: approved, chemically balanced.

Enzymes curated in Swiss-Prot (10 proteins, 10 organisms):
- Mus musculus (Mouse): Pter, N-acetyltaurine hydrolase (Q60866; physiological direction left-to-right; experimental; PMID:39112712)
- Bos taurus (Bovine): PTER, N-acetyltaurine hydrolase (A6QLJ8; physiological direction left-to-right; by similarity)
- Danio rerio (Zebrafish) (Brachydanio rerio): pter, N-acetyltaurine hydrolase (Q0P3Z2; physiological direction left-to-right; by similarity)
- Homo sapiens (Human): PTER, N-acetyltaurine hydrolase (Q96BW5; physiological direction left-to-right; by similarity)
- Pongo abelii (Sumatran orangutan) (Pongo pygmaeus abelii): PTER, N-acetyltaurine hydrolase (Q5R5E9; physiological direction left-to-right; by similarity)
- Rattus norvegicus (Rat): Pter, N-acetyltaurine hydrolase (Q63530; physiological direction left-to-right; by similarity)
- Salmo salar (Atlantic salmon): pter, N-acetyltaurine hydrolase (B5X4Y9; physiological direction left-to-right; by similarity)
- Tetraodon nigroviridis (Spotted green pufferfish) (Chelonodon nigroviridis): pter, N-acetyltaurine hydrolase (Q4RWX9; physiological direction left-to-right; by similarity)
- Xenopus laevis (African clawed frog): pter, N-acetyltaurine hydrolase (Q7SZS2; physiological direction left-to-right; by similarity)
- Xenopus tropicalis (Western clawed frog) (Silurana tropicalis): pter, N-acetyltaurine hydrolase (A9JTS9; physiological direction left-to-right; by similarity)

Literature: PMID:39112712

These participants make up RHEA:81115: N-acetyl-L-leucine + H2O = L-leucine + acetate
Gene Ontology function: GO:0004046 aminoacylase activity
Specific form of: an N-acyl-L-amino acid + H2O = an L-alpha-amino acid + a carboxylate (RHEA:15565)
